1,4-bis(2-hydroxyiminomethylpyridinium)butane
Homo sapiens, Comparative Toxicogenomics Database, MeSH C489959

1,4-bis(2-hydroxyiminomethylpyridinium)butane results in decreased activity of protein:
- ACHE (PMID 26210933)

Interactions in context:
- 1,4-bis(2-hydroxyiminomethylpyridinium)butane inhibits the reaction [cyclohexyl methylphosphonofluoridate results in decreased activity of ACHE protein] (PMID 26210933)
- 1,4-bis(2-hydroxyiminomethylpyridinium)butane inhibits the reaction [Paraoxon results in decreased activity of ACHE protein] (PMID 26210933)
